KLRC1: innate immunity interactions
Curated in InnateDB. Organism: Homo sapiens.

- HLA-E, B2M, KLRC1 and KLRD1 forms a complex (complex assembly). x-ray crystallography, PMID 18448674
- KLRC1 and KLRD1 directly interacts with HLA-E (direct interaction). surface plasmon resonance, PMID 18083576
- KLRC1 and KLRD1 directly interacts with HLA-E (direct interaction). surface plasmon resonance, PMID 18448674
- KLRC1 physically associates with KLRD1 (physical association). anti bait coimmunoprecipitation, natural killer cell, acute lymphoblastic leukemia cell line, PMID 16237464
- KLRD1 directly interacts with KLRC1 (direct interaction). x-ray crystallography, PMID 18083576